MNXR178023: transport of chitobiose

Reaction: N,N'-diacetylchitobiose (MNXM1106005) [side 1] + phosphoenolpyruvate (MNXM73) [side 2] = pyruvate (MNXM23) [side 2] + diacetylchitobiose-6'-phosphate (MNXM726813) [side 2]
Mass and charge balanced. Transport between compartments.
Compounds:
- N,N'-diacetylchitobiose (MNXM1106005; chebi:28681), C16H28N2O11, charge 0, SMILES CC(=O)N[C@H]1[C@H](O[C@H]2[C@H](O)[C@@H](NC(C)=O)C(O)O[C@@H]2CO)O[C@H](CO)[C@@H](O)[C@@H]1O
- phosphoenolpyruvate (MNXM73; chebi:58702), C3H2O6P, charge -3, SMILES C=C(OP(=O)([O-])[O-])C(=O)[O-]
- pyruvate (MNXM23; chebi:15361), C3H3O3, charge -1, SMILES CC(=O)C(=O)[O-]
- diacetylchitobiose-6'-phosphate (MNXM726813; chebi:64883), C16H27N2O14P, charge -2, SMILES CC(=O)N[C@H]1[C@H](O[C@H]2[C@H](O)[C@@H](NC(C)=O)C(O)O[C@@H]2CO)O[C@H](COP(=O)([O-])[O-])[C@@H](O)[C@@H]1O

The same reaction in each source database:
- ModelSEED rxn27342 (transport of chitobiose; Chitobiose transport via PTS; TRANS-RXN-155B.cp): Phosphoenolpyruvate [inside] + Chitobiose [outside] = Pyruvate [inside] + chitobiose-6-phosphate [inside]
- ModelSEED rxn30465 (Chitobiose transport via PTS; CHITOBpts; transport of chitobiose): Phosphoenolpyruvate [inside] + Chitobiose [outside] = Pyruvate [inside] + chitobiose-6-phosphate [inside]
